Abhd4 (MGI:MGI:1915938)
GO-CAM causal activity model. Organism: Mus musculus.

Annotated activities:
- Abhd4 acts causally upstream of or within N-acylethanolamine metabolic process [direct assay: PMID 16818490]
- Abhd4 has phosphatidylcholine lysophospholipase A1 activity [direct assay: PMID 16818490]